Famotidine
Rattus norvegicus, Comparative Toxicogenomics Database, MeSH D015738

Famotidine results in increased expression of protein:
- Cxcl1, Mpo (PMID 12023551)
- Gast (PMID 17652263)
- Prdx3 (PMID 30310171)

Famotidine results in decreased expression of protein:
- Nppb, Ppp3ca (PMID 30310171)
- CXCL8 (PMID 16437673)
- Hspa1a (PMID 16945336)

Famotidine results in decreased activity of protein:
- Hrh2 (PMID 21276809)

Famotidine results in increased secretion of protein:
- Tnf (PMID 17698507)

Interactions in context:
- Famotidine inhibits the reaction [Indomethacin results in increased expression of AGT protein] (PMID 27645307)
- Famotidine inhibits the reaction [Indomethacin results in decreased activity of CAT protein] (PMID 25926722)
- Famotidine inhibits the reaction [Indomethacin results in increased activity of CAT protein] (PMID 18726076, 19034656, 19497431)
- Quercetin promotes the reaction [Famotidine inhibits the reaction [Indomethacin results in decreased activity of CAT protein]] (PMID 25926722)
- Chlorpheniramine promotes the reaction [Famotidine results in decreased expression of CXCL8 protein] (PMID 16437673)
- Famotidine inhibits the reaction [gamma-Aminobutyric Acid results in increased activity of [GABRA1 protein binds to GABRB2 protein]] (PMID 15363660)
- Famotidine inhibits the reaction [gamma-Aminobutyric Acid results in increased activity of [GABRA1 protein binds to GABRB2 protein binds to GABRG1 protein]] (PMID 15363660)
- Famotidine inhibits the reaction [gamma-Aminobutyric Acid results in increased activity of [GABRA1 protein binds to GABRB2 protein binds to GABRG2 protein]] (PMID 15363660)
- Famotidine inhibits the reaction [gamma-Aminobutyric Acid results in increased activity of [GABRA3 protein binds to GABRB2 protein binds to GABRG1 protein]] (PMID 15363660)
- Famotidine inhibits the reaction [gamma-Aminobutyric Acid results in increased activity of [GABRA3 protein binds to GABRB2 protein binds to GABRG2 protein]] (PMID 15363660)
- Famotidine inhibits the reaction [GHRL protein results in increased secretion of Acids] (PMID 16838121)
- [Famotidine binds to and results in decreased activity of HRH2 protein] which affects the susceptibility to Histamine (PMID 12832840)
- Zinc Compounds analog inhibits the reaction [Famotidine results in decreased expression of HSPA1A protein] (PMID 16945336)
- Zinc Sulfate inhibits the reaction [Famotidine results in decreased expression of HSPA1A protein] (PMID 16945336)
- Famotidine inhibits the reaction [Ethanol results in increased expression of IL1B protein] (PMID 27474069)
- Famotidine inhibits the reaction [Indomethacin results in increased expression of IL1B mRNA] (PMID 27645307)
- Famotidine inhibits the reaction [Ethanol results in increased expression of IL6 protein] (PMID 27474069)
- Famotidine inhibits the reaction [Ethanol results in increased secretion of IL6 protein] (PMID 17603938)
- Famotidine inhibits the reaction [Ethanol results in increased expression of and results in increased activity of MMP9 protein] (PMID 22257724)
- Famotidine inhibits the reaction [Ethanol results in increased expression of MMP9 mRNA] (PMID 17603938)
- Famotidine inhibits the reaction [Ethanol results in increased secretion of and results in increased activity of MMP9 protein] (PMID 17603938)
- Famotidine inhibits the reaction [Ethanol results in increased secretion of MMP9 protein] (PMID 22257724)
- Famotidine inhibits the reaction [Ethanol results in increased activity of MPO protein] (PMID 17603938, 22257724, 27474069)
- Famotidine inhibits the reaction [Indomethacin results in increased activity of MPO protein] (PMID 18726076, 19034656, 19497431)
- Famotidine promotes the reaction [Chlorpheniramine results in decreased activity of MPO protein] (PMID 16437673)
- Quercetin promotes the reaction [Famotidine inhibits the reaction [Indomethacin results in increased activity of MPO protein]] (PMID 25926722)
- Famotidine inhibits the reaction [Histamine results in increased expression of NTF3 protein] (PMID 21276809)
- [Pyrilamine co-treated with Famotidine co-treated with ciproxifan] inhibits the reaction [Histamine results in increased expression of NTF3 protein] (PMID 21276809)
- [Pyrilamine co-treated with Famotidine] inhibits the reaction [Histamine results in increased expression of NTF3 protein] (PMID 21276809)
- [Famotidine co-treated with Indomethacin] promotes the reaction [Acetic Acid results in increased expression of PCNA protein] (PMID 18853145, 19251492)
- Famotidine promotes the reaction [Acetic Acid results in increased expression of PCNA protein] (PMID 18853145, 19251492)
- Famotidine inhibits the reaction [Indomethacin results in increased expression of PTGS1 mRNA] (PMID 27645307)
- Famotidine inhibits the reaction [Indomethacin results in increased expression of PTGS2 mRNA] (PMID 27645307)
- Famotidine inhibits the reaction [Ethanol results in increased expression of RELA protein] (PMID 27474069)
- Heparin promotes the reaction [[Famotidine co-treated with Lipopolysaccharides] results in increased expression of SERPINE1 protein] (PMID 16401727)
- SLC22A1 protein results in increased uptake of Famotidine (PMID 16006492)
- SLC22A2 protein results in increased uptake of Famotidine (PMID 16006492)
- Famotidine inhibits the reaction [SLC22A8 protein results in increased uptake of Cimetidine] (PMID 15319347)
- Penicillin G inhibits the reaction [SLC22A8 protein results in increased uptake of Famotidine] (PMID 15319347)
- Probenecid inhibits the reaction [SLC22A8 protein affects the transport of Famotidine] (PMID 16006492)
- Probenecid promotes the reaction [SLC22A8 protein results in increased uptake of Famotidine] (PMID 15319347)
- SLC22A8 protein results in increased uptake of Famotidine (PMID 15319347, 16006492)
- Famotidine inhibits the reaction [Ethanol results in increased expression of TNF protein] (PMID 27474069)
- Famotidine inhibits the reaction [Ethanol results in increased secretion of TNF protein] (PMID 17603938)
- Famotidine inhibits the reaction [Indomethacin results in increased expression of TNF mRNA] (PMID 27645307)

Effects on cell and tissue processes:
- Famotidine results in decreased activation of protein kinase B activity, in Myocardium (PMID 30310171)
- Famotidine inhibits the reaction [Ethanol results in decreased glutathione biosynthetic process], in Stomach (PMID 22257724, 27474069)
- Famotidine inhibits the reaction [Indomethacin results in decreased glutathione biosynthetic process], in Gastric Mucosa (PMID 25926722)
- Quercetin promotes the reaction [Famotidine inhibits the reaction [Indomethacin results in decreased glutathione biosynthetic process]], in Gastric Mucosa (PMID 25926722)
- Famotidine results in decreased histamine biosynthetic process, in Myocardium (PMID 30310171)
- Famotidine inhibits the reaction [Ethanol results in increased leukocyte migration involved in inflammatory response], in Stomach, Mitochondrial Membranes (PMID 22257724)
- Famotidine results in increased leukocyte tethering or rolling, in Venules (PMID 17652263)
- Famotidine inhibits the reaction [Ethanol results in increased lipid catabolic process], in Stomach (PMID 27474069)
- Famotidine inhibits the reaction [Indomethacin results in increased lipid catabolic process], in Stomach (PMID 27645307)
- Famotidine inhibits the reaction [Indomethacin results in increased lipid catabolic process], in Gastric Mucosa (PMID 25926722)
- Quercetin promotes the reaction [Famotidine inhibits the reaction [Indomethacin results in increased lipid catabolic process]], in Gastric Mucosa (PMID 25926722)
- Famotidine inhibits the reaction [Indomethacin results in decreased prostaglandin biosynthetic process], in Stomach (PMID 27645307)
- Famotidine inhibits the reaction [Ethanol results in decreased superoxide dismutase activity], in Stomach (PMID 27474069)
- Famotidine inhibits the reaction [Indomethacin results in decreased superoxide dismutase activity], in Stomach (PMID 27645307)
- Famotidine inhibits the reaction [Indomethacin results in decreased superoxide dismutase activity], in Gastric Mucosa (PMID 25926722)
- Quercetin promotes the reaction [Famotidine inhibits the reaction [Indomethacin results in decreased superoxide dismutase activity]], in Gastric Mucosa (PMID 25926722)
